Organism: Staphylococcus aureus (strain Newman)

Sub-pathway: sn-glycerol 3-phosphate from glycerol
Step 1 of 1: Glycerol kinase, gene glpK (NWMN_1208), UniProt A6QGJ8, EC 2.7.1.30
  glycerol + ATP = sn-glycerol 3-phosphate + ADP + H(+) [RHEA:21644]
  Regulation: Activated by phosphorylation and inhibited by fructose 1,6-bisphosphate (FBP).
  Evidence for the pathway: by sequence model

Pathway: glycerol degradation via glycerol kinase pathway (polyol metabolism) in Staphylococcus aureus (strain Newman).
